Pathway figure: The scheme representing effects of reactive oxygen species and nitric oxide in regulation of cancer cell anoikis through a caveolin-1-dependent pathway
Paper: Roles of caveolin-1 on anoikis resistance in non small cell lung cancer. Preedakorn Chunhacha, et al. Int J Physiol Pathophysiol Pharmacol. 2012;4(3):149-155. PMC3466493, F1
Candidate Homo sapiens genes, from OCR of the figure and alias matching: MCL1, AKT2, AKT1, AKT3, CAV1

Caption: The scheme representing effects of reactive oxygen species and nitric oxide in regulation of cancer cell anoikis through a caveolin-1-dependent pathway. In the attached condition, hydroxyl radical enhances cancer cell migration and invasion by increasing the level of caveolin-1 protein, while hydrogen peroxide and superoxide anion play an opposite effect. Under cell detachment condition, the loss of cell-extracellular matrix interaction mediates caveolin-1 down-regulation and anoikis. Endogenous hydrogen peroxide functions in maintaining caveolin-1 level which subsequently suppressed anoikis. Also, exogenous hydrogen peroxide and nitric oxide sustains such caveolin-1 level and inhibited anoikis response of the cells. During anoikis, caveolin-1 inhibits anoikis via Mcl-1 and/or Akt-dependent pathways.
